RARG (retinoic acid receptor gamma)
Homo sapiens, OmniPath curated transcription factor targets

Targets, with the resources that list them (7):
- ICAM1 (intercellular adhesion molecule 1): CollecTRI, DoRothEA, RegNetwork, TRED, TRRUST; PMID 1355009
- GPRC5A (G protein-coupled receptor class C group 5 member A): CollecTRI, DoRothEA, HTRI, HTRIdb; PMID 19279407
- THBD (thrombomodulin): CollecTRI, DoRothEA, TRRUST; PMID 11036068
- RARB (retinoic acid receptor beta): CollecTRI, DoRothEA, ExTRI, RegNetwork, TRED, TRRUST; PMID 10075839, 10929206, 1310259, 1650576
- CYP19A1 (cytochrome P450 family 19 subfamily A member 1): CollecTRI, DoRothEA, ExTRI, NTNU.Curated, TRRUST; PMID 11973645
- BGLAP (bone gamma-carboxyglutamate protein): CollecTRI, DoRothEA, GEREDB, TRRUST; PMID 9113387
- FOLR2 (folate receptor beta): CollecTRI, DoRothEA, HTRI, HTRIdb; PMID 12543860
